A human gene variant entry

## Variations
mutations; OmimVar: 602529

## Networks
Regulation of kinetochore-microtubule interactions (nt06515)
Cytoskeleton in neurons (nt06541)

## Diseases
Lissencephaly (H00268)

This variant is TUBA1A mutation.
KEGG variant 7846v1, Homo sapiens
Type: Loss of function
Gene: TUBA1A  tubulin alpha-1A chain isoform 1

## References
Keays DA et al. Mutations in alpha-tubulin cause abnormal neuronal migration in mice and lissencephaly in humans. Cell 128:45-57 (2007) PMID:17218254
